Pathway: UDP-N-acetyl-alpha-D-glucosamine biosynthesis
Organism: Moorella thermoacetica (strain ATCC 39073 / JCM 9320)

Class: Nucleotide-sugar biosynthesis

Sub-pathway: N-acetyl-alpha-D-glucosamine 1-phosphate from alpha-D-glucosamine 6-phosphate (route II)
Step 2 of 2: Bifunctional protein GlmU, gene glmU (Moth_0075), UniProt Q2RMC5, EC 2.7.7.23, 2.3.1.157
  alpha-D-glucosamine 1-phosphate + acetyl-CoA = N-acetyl-alpha-D-glucosamine 1-phosphate + CoA + H(+) [RHEA:13725]
  N-acetyl-alpha-D-glucosamine 1-phosphate + UTP + H(+) = UDP-N-acetyl-alpha-D-glucosamine + diphosphate [RHEA:13509]
  Cofactors: Mg(2+)
  Location: Cytoplasm
  Evidence for the pathway: by sequence model

Sub-pathway: UDP-N-acetyl-alpha-D-glucosamine from N-acetyl-alpha-D-glucosamine 1-phosphate
Step 1 of 1: Bifunctional protein GlmU, gene glmU (Moth_0075), UniProt Q2RMC5, EC 2.7.7.23, 2.3.1.157
  alpha-D-glucosamine 1-phosphate + acetyl-CoA = N-acetyl-alpha-D-glucosamine 1-phosphate + CoA + H(+) [RHEA:13725]
  N-acetyl-alpha-D-glucosamine 1-phosphate + UTP + H(+) = UDP-N-acetyl-alpha-D-glucosamine + diphosphate [RHEA:13509]
  Cofactors: Mg(2+)
  Location: Cytoplasm
  Evidence for the pathway: by sequence model
